Pathway figure: The mechanism of Txnip-mediated cone rescue
Paper: AAV-Txnip prolongs cone survival and vision in mouse models of retinitis pigmentosa. Yunlu Xue, et al. eLife. 2021;10:e66240. PMC8081528, F9
Text mining of the figure suggests these Homo sapiens genes: TXNIP, PARP1, LDHB

Caption: The data suggest that at least two pathways are required for Txnip rescue – Pathway I: enhancement of lactate catabolism, which requires the function of LDHB; and pathway II: improved mitochondrial health, possibly through mitochondrial Parp1 inhibition. An additional pathway, pathway III: inhibiting glycolysis by removing glucose transporter 1 (GLUT1) from cell surface, may partially contribute to rescue by working with improved lactate metabolism and improved mitochondrial health, and/or unidentified pathways. This diagram was created from a BioRender Template. MCT: monocarboxylate transporter; 3PG: 3 phosphoglyceric acid; TCA: tricarboxylic acid cycle.
